Organism: Homo sapiens

Complexes listed under this subunit:
- [this subunit] x2 [PDB; PDB:3eyi, PDB:9j89, PDB:4ka4]

Subunit: ZBP1